Fucose
Homo sapiens, Comparative Toxicogenomics Database, MeSH D005643

Interactions in context:
- Fucose analog inhibits the reaction [Mersalyl results in decreased activity of FUT8 protein] (PMID 12770769)
- Fucose analog inhibits the reaction [p-Chloromercuribenzoic Acid results in decreased activity of FUT8 protein] (PMID 12770769)
- Fucose analog inhibits the reaction [Phenylglyoxal results in decreased activity of FUT8 protein] (PMID 12770769)
- Fucose analog inhibits the reaction [Pyridoxal Phosphate results in decreased activity of FUT8 protein] (PMID 12770769)
